Organism: Mus musculus
Source: TRRUST v2
Content: regulatory links found by sentence-based text mining and checked by hand

Targets, direction not stated (1):
- Hspb1 (heat shock protein family B (small) member 1): PMID 17994014

Transcription factor: Gtf2b (general transcription factor IIB)
